UCN2 (Homo sapiens): relations recorded in Comparative Toxicogenomics Database
Gene-to-gene relations here were derived automatically, often by joining two papers through a shared chemical. They need not mean that one gene acts on the other.

UCN2 has its expression controlled by TGFB1 [PMID 30165855].
UCN2 is affected by 17beta-estradiol [PMID 30165855]; 2,2',5,5'-tetrachlorobiphenyl [PMID 36804509]; N(alpha)-methyl-L-tryptophan [PMID 31054353]; Resveratrol [PMID 23557933]; aristolochic acid A [PMID 33212167]; cadmium dichloride [PMID 26472689]; ethylparaben [PMID 37690743]; paracetamol [PMID 22230336]; propanal [PMID 26079696]; rotenone [PMID 29955902]; sodium arsenite [PMID 34032870]; temozolomide [PMID 31758290]; valproic acid [PMID 29154799].